Trim28 (MGI:MGI:109274)
GO-CAM causal activity model. Organism: Mus musculus.

Annotated activities:
- Trim28 has DNA binding [PMID 22801370]
- Trim28 acts causally upstream of or within epigenetic programming of gene expression [PMID 22442485]
- Trim28 acts causally upstream of or within protein phosphorylation [PMID 10562550]
- Trim28 acts causally upstream of or within negative regulation of transcription by RNA polymerase II [PMID 8986806]
- Trim28 acts causally upstream of or within negative regulation of DNA-templated transcription [PMID 10562550]
- Trim28 acts causally upstream of or within innate immune response [PMID 19270682]
- Trim28 acts causally upstream of or within embryonic placenta morphogenesis [PMID 22110054]
- Trim28 acts causally upstream of or within convergent extension involved in axis elongation [PMID 22110054]
- Trim28 acts causally upstream of or within genomic imprinting [PMID 22442485]
- Trim28 acts causally upstream of or within protein autophosphorylation [PMID 10562550]
- Trim28 acts causally upstream of or within positive regulation of DNA binding [PMID 19270682]
- Trim28 acts causally upstream of or within embryo implantation [PMID 22442485]
- Trim28 acts causally upstream of or within negative regulation of single stranded viral RNA replication via double stranded DNA intermediate [PMID 19270682]
- Trim28 acts causally upstream of or within in utero embryonic development [PMID 22442485]
- Trim28 acts causally upstream of or within positive regulation of DNA-templated transcription [PMID 11331592]
- Trim28 has protein binding; input Zfp748 [PMID 15469996]
- Trim28 has protein binding; input Zfp568 [PMID 22110054]
- Trim28 has protein binding; input Zfp53 [PMID 10347202]
- Trim28 has protein binding; input Sertad1 [PMID 11331592]
- Trim28 has protein binding; input Rrp1b [PMID 19710015]
- Trim28 has protein binding; input Trim28 [PMID 19270682]
- Trim28 has protein binding; input Cbx1 [PMID 10562550]
- Trim28 has protein binding; input Sertad2 [PMID 11331592]
- Trim28 has protein kinase activity [PMID 10562550]
- Trim28 has transcription coactivator activity [PMID 11331592]
Other statements:
- Trim28 (located in chromatin) [PMID 11331580]
- Trim28 (located in euchromatin) [PMID 10562550]
- Trim28 (located in heterochromatin) [PMID 10562550]
- Trim28 (located in not nucleolus) [PMID 10562550]
- Trim28 (located in nucleoplasm) [PMID 10562550]
- Trim28 (located in nucleus) [PMID 19270682]